Possible Homo sapiens genes, matched automatically to the figure's text: SPR, FYN, SHC3, CYCS, CYC1, CRK, CAT, SOST, PAK2, MAK
Possible Mus musculus genes, matched automatically to the figure's text: ba, Spr, pogo, Fyn, Shc3, Ped, Cycs, Cycl, Cyc1, Crk, Cat, Sost, am, Pak2, Mak, Prot

Caption: The log2FoldChange data from DCM patients versus donors and the corresponding gene names were mapped to the Na/K-ATPase/Src signaling pathway (Wikipathway WP5051) using Cytoscape. The log2FoldChange data were presented as continuous colors. The blue color indicates a downregulation and red color indicates an upregulation of the gene.
Paper: Gene module regulation in dilated cardiomyopathy and the role of Na/K-ATPase. Yingnyu Gao, et al. PLoS One. 2022;17(7):e0272117. PMC9333241, F8
Pathway figure: Mapping of gene expression change on Na/K-ATPase/Src signaling pathway
